CEACAM16 (Homo sapiens): relations recorded in Comparative Toxicogenomics Database
Pathway Commons computed the links between genes from records about chemicals. Many just mean that two genes share a chemical or a treatment in the cited papers.

CEACAM16 is affected by CGP 52608 [PMID 28238834]; benzo[a]pyrene [PMID 30157460]; bisphenol A [PMID 31601247]; cisplatin [PMID 27392435]; fulvestrant [PMID 31601247]; valproic acid [PMID 29154799].
CEACAM16 is in a complex with RORA.